CCNK: pathway-derived functional interactions
Reactome functional interaction network. Organism: Homo sapiens.

CCNK acts on [catalysis, same complex, shared input] AFF4, CTDP1, EAF1, EAF2, ELL, ELL2, ELL3, GTF2F1, GTF2F2, ICE1, ICE2, INTS1, INTS10, INTS11, INTS12, INTS13, INTS14, INTS2, INTS3, INTS4, INTS5, INTS6, INTS7, INTS8, INTS9, MLLT1, MLLT3, NABP1, NABP2, NCBP1, NCBP2, NELFA, NELFB, NELFCD, NELFE, POLR2A, POLR2B, POLR2C, POLR2D, POLR2E, POLR2F, POLR2G, POLR2H, POLR2I, POLR2J, POLR2K, POLR2L, ZC3H8.
CCNK acts on [catalysis] SMAD2, SMAD3, SMAD4.
CCNK acts on and is acted on by [activation, catalysis, same complex, shared input] SUPT4H1, SUPT5H.
CCNK is acted on by [activation] PCF11, SSU72.
CCNK is acted on by [expression control, same complex, shared input] POU2F2, SP1, TBP, ZNF143.
CCNK is acted on by [expression control] BATF, BCL11A, CEBPB, CHD2, CTCF, E2F6, EBF1, EGR1, GABPA, IRF4, MEF2A, PAX5, RAD21, RXRA, SMC3, SPI1, TCF12, USF1, USF2, WRNIP1, YY1, ZEB1.
CCNK is functionally linked, without direction, to [same complex, shared input] CCNH, CCNT1, CCNT2, CDC73, CDK12, CDK13, CDK7, CDK9, CTR9, ELOA, ELOA2, ELOB, ELOC, ERCC2, ERCC3, GTF2A1, GTF2A2, GTF2B, GTF2E1, GTF2E2, GTF2H1, GTF2H2, GTF2H3, GTF2H4, GTF2H5, IWS1, LEO1, MNAT1, PAF1, PHAX, POU2F1, RPAP2, RPRD1A, RPRD1B, RPRD2, RTF1, SKIC8, SNAPC1, SNAPC2, SNAPC3, SNAPC4, SNAPC5, SRRT, SSRP1, SUPT16H, SUPT6H, TAF11, TAF13, TAF5, TAF6, TAF8, TAF9, TCEA1.